Isorenieratene Biosynthesis

ModelSEED biochemistry holds 5 reactions in this class.

Broader classes: C40 Carotenoid Biosynthesis; Tetraterpenoid Biosynthesis; Carotenoid Biosynthesis; Terpenoid Biosynthesis; Secondary Metabolite Biosynthesis

Pathways whose reactions all fall in this class (3):
- β-carotene biosynthesis (2 reactions)
- isorenieratene biosynthesis I (actinobacteria) (4 reactions)
- isorenieratene biosynthesis II (Chlorobiaceae) (2 reactions)